An enzyme

## Reaction
* S-adenosyl-L-methionine + trans-aconitate = S-adenosyl-L-homocysteine + (E)-2-(methoxycarbonylmethyl)butenedioate

## Reactions in KEGG
* S-Adenosyl-L-methionine + trans-Aconitate <=> S-Adenosyl-L-homocysteine + (E)-2-(Methoxycarbonylmethyl)butenedioate (R05764)

## Substrates
* S-adenosyl-L-methionine; trans-aconitate

## Products
* S-adenosyl-L-homocysteine; (E)-2-(methoxycarbonylmethyl)butenedioate

This enzyme is trans-aconitate 3-methyltransferase.
EC 2.1.1.145
Class: Transferases > Transferring one-carbon groups > Methyltransferases
Systematic name: S-adenosyl-L-methionine:(E)-prop-1-ene-1,2,3-tricarboxylate 3'-O-methyltransferase

## Comment
* Also catalyses the formation of the methyl monoester of cis-aconitate, isocitrate and citrate, but more slowly. While the enzyme from Saccharomyces cerevisiae forms (E)-2-(methoxycarbonylmethyl)butenedioate as the product, that from Escherichia coli forms (E)-3-(methoxycarbonyl)-pent-2-enedioate and is therefore classified as a separate enzyme (cf. EC 2.1.1.144, trans-aconitate 2-methyltransferase)

## Orthologs
* trans-aconitate 3-methyltransferase (TMT1, K22438): budding yeast TMT1

## History
* EC 2.1.1.145 created 2002

## References
* Cai H and Clarke S. A novel methyltransferase catalyzes the methyl esterification of trans-aconitate in Escherichia coli. J Biol Chem 274:13470-9 (1999) PMID:10224113
* Cai H et al. Distinct reactions catalyzed by bacterial and yeast trans-aconitate methyltransferases. Biochemistry 40:2210-9 (2001) PMID:11329290
